Organism: Homo sapiens
Source: HGNC, mainclass

Members (371):
1. KRBA1, KRBA2, KRBOX1, KRBOX4, KRBOX5, POGK, PRDM7, PRDM9, RBAK, SSX1, SSX2, SSX3, SSX4, SSX5, SSX7, ZFP1, ZFP14, ZFP28, ZFP30, ZFP37, ZFP57, ZFP69, ZFP69B, ZFP82, ZFP90, ZFP92, ZIK1, ZIM2, ZIM3, ZKSCAN1, ZKSCAN2, ZKSCAN3, ZKSCAN4, ZKSCAN5, ZKSCAN7, ZKSCAN8, ZNF10, ZNF100, ZNF101, ZNF112, ZNF114, ZNF12, ZNF124, ZNF132, ZNF133, ZNF135, ZNF136, ZNF14, ZNF140, ZNF141
2. ZNF154, ZNF155, ZNF157, ZNF160, ZNF169, ZNF17, ZNF175, ZNF177, ZNF18, ZNF180, ZNF181, ZNF182, ZNF184, ZNF189, ZNF19, ZNF195, ZNF197, ZNF2, ZNF20, ZNF202, ZNF205, ZNF208, ZNF211, ZNF212, ZNF213, ZNF214, ZNF215, ZNF221, ZNF222, ZNF223, ZNF224, ZNF225, ZNF226, ZNF227, ZNF229, ZNF23, ZNF230, ZNF233, ZNF234, ZNF235, ZNF248, ZNF25, ZNF250, ZNF251, ZNF253, ZNF254, ZNF256, ZNF257, ZNF26, ZNF263
3. ZNF264, ZNF266, ZNF267, ZNF268, ZNF273, ZNF274, ZNF28, ZNF282, ZNF283, ZNF284, ZNF285, ZNF286A, ZNF287, ZNF3, ZNF30, ZNF300, ZNF302, ZNF304, ZNF311, ZNF316, ZNF317, ZNF320, ZNF324, ZNF324B, ZNF331, ZNF333, ZNF334, ZNF337, ZNF33A, ZNF33B, ZNF34, ZNF343, ZNF347, ZNF350, ZNF354A, ZNF354B, ZNF354C, ZNF37A, ZNF382, ZNF383, ZNF394, ZNF398, ZNF404, ZNF41, ZNF416, ZNF417, ZNF418, ZNF419, ZNF420, ZNF425
4. ZNF426, ZNF429, ZNF43, ZNF430, ZNF431, ZNF432, ZNF433, ZNF436, ZNF439, ZNF44, ZNF440, ZNF441, ZNF442, ZNF443, ZNF445, ZNF446, ZNF45, ZNF454, ZNF460, ZNF461, ZNF468, ZNF470, ZNF471, ZNF473, ZNF479, ZNF480, ZNF483, ZNF484, ZNF485, ZNF486, ZNF487, ZNF490, ZNF492, ZNF496, ZNF500, ZNF506, ZNF510, ZNF514, ZNF517, ZNF519, ZNF525, ZNF527, ZNF528, ZNF529, ZNF530, ZNF534, ZNF540, ZNF543, ZNF544, ZNF546
5. ZNF547, ZNF548, ZNF549, ZNF550, ZNF551, ZNF552, ZNF554, ZNF555, ZNF556, ZNF557, ZNF558, ZNF559, ZNF560, ZNF561, ZNF562, ZNF563, ZNF564, ZNF565, ZNF566, ZNF567, ZNF568, ZNF569, ZNF57, ZNF570, ZNF571, ZNF573, ZNF577, ZNF578, ZNF582, ZNF583, ZNF584, ZNF585A, ZNF585B, ZNF586, ZNF587, ZNF587B, ZNF589, ZNF595, ZNF596, ZNF597, ZNF599, ZNF605, ZNF606, ZNF607, ZNF610, ZNF611, ZNF613, ZNF614, ZNF615, ZNF616
6. ZNF620, ZNF621, ZNF624, ZNF626, ZNF627, ZNF630, ZNF641, ZNF649, ZNF658, ZNF66, ZNF662, ZNF665, ZNF667, ZNF669, ZNF670, ZNF671, ZNF674, ZNF675, ZNF676, ZNF677, ZNF679, ZNF680, ZNF681, ZNF682, ZNF684, ZNF688, ZNF689, ZNF69, ZNF695, ZNF699, ZNF7, ZNF700, ZNF701, ZNF705A, ZNF705B, ZNF705D, ZNF705G, ZNF707, ZNF708, ZNF709, ZNF713, ZNF714, ZNF716, ZNF717, ZNF718, ZNF722, ZNF723, ZNF724, ZNF726, ZNF727
7. ZNF728, ZNF729, ZNF730, ZNF732, ZNF735, ZNF736, ZNF737, ZNF738, ZNF74, ZNF746, ZNF747, ZNF749, ZNF75A, ZNF75D, ZNF761, ZNF763, ZNF764, ZNF765, ZNF766, ZNF77, ZNF772, ZNF773, ZNF776, ZNF777, ZNF778, ZNF780A, ZNF780B, ZNF782, ZNF783, ZNF785, ZNF786, ZNF789, ZNF79, ZNF790, ZNF791, ZNF792, ZNF793, ZNF799, ZNF8, ZNF805, ZNF808, ZNF81, ZNF813, ZNF814, ZNF816, ZNF823, ZNF829, ZNF836, ZNF84, ZNF844
8. ZNF845, ZNF846, ZNF85, ZNF850, ZNF852, ZNF860, ZNF862, ZNF875, ZNF878, ZNF879, ZNF880, ZNF888, ZNF891, ZNF892, ZNF90, ZNF91, ZNF92, ZNF93, ZNF98, ZNF99, ZSCAN25

Category: KRAB domain containing